GPR142 (Homo sapiens): relations recorded in Comparative Toxicogenomics Database

GPR142 is affected by 1,1,1-Trichloro-2-(o-chlorophenyl)-2-(p-chlorophenyl)ethane [PMID 19371625]; N(alpha)-methyl-L-tryptophan [PMID 31054353]; N-methyl-4-phenylpyridinium [PMID 24810058]; Resveratrol [PMID 19371625]; bisphenol A [PMID 19371625]; ethylparaben [PMID 37690743]; valproic acid [PMID 29154799]; zearalenone [PMID 19371625].